microRNA: hsa-miR-548e-5p
Species: Homo sapiens
Database: miRTarBase
Content: experimentally tested microRNA to target interactions; genes are those of the organism named

Weak evidence from HITS-CLIP, PMID 19536157 (9):
- ADORA3 (adenosine A3 receptor)
- ATP6V1C1 (ATPase H+ transporting V1 subunit C1)
- CYP1B1 (cytochrome P450 family 1 subfamily B member 1)
- FAM91A1 (family with sequence similarity 91 member A1)
- GRAMD2B (GRAM domain containing 2B)
- MYEF2 (myelin expression factor 2)
- NUDT3 (nudix hydrolase 3)
- PCLO (piccolo presynaptic cytomatrix protein)
- PPIP5K2 (diphosphoinositol pentakisphosphate kinase 2)

Weak evidence from HITS-CLIP, PMID 23313552 (5):
PUM1, TM4SF1, TIMM10, BECN1, RIMOC1

Weak evidence from HITS-CLIP, PMID 23824327 (27):
SOS2 MAT2A DNTTIP2 SLC35H1 RBFOX2 U2SURP PRIM1 SWSAP1 ATXN3L SLC19A1 A1CF C1orf220 CREB1 DIO2 PELI1 ACBD7 GPR151 POT1 CCNF PPP1CC CREG2 ETV6 SMOC2 MAGT1 POLR2D
PRLR NCOA1

Weak evidence from HITS-CLIP, PMID 27418678 (3):
SDK2, SON, ZNF284

Weak evidence from HITS-CLIP, PMID 28735896 (1):
- TRAF3 (TNF receptor associated factor 3)

Weak evidence from PAR-CLIP, HITS-CLIP, PMID 21572407 (2):
AGO2, HIC2

Weak evidence from PAR-CLIP, PMID 20371350 (25):
- SMDT1 (single-pass membrane protein with aspartate rich tail 1)
- ZNF680 (zinc finger protein 680)
- LARP1 (La ribonucleoprotein 1, translational regulator)
- MRPS18B (mitochondrial ribosomal protein S18B)
- HIPK1 (homeodomain interacting protein kinase 1)
- FOXC1 (forkhead box C1)
- NFYA (nuclear transcription factor Y subunit alpha)
- TUBB2A (tubulin beta 2A class IIa)
- SNX18 (sorting nexin 18)
- STRADB (STE20 related adaptor beta)
- ARMC12 (armadillo repeat containing 12)
- SHOC2 (SHOC2 leucine rich repeat scaffold protein)
- VIM (vimentin)
- SLC71A1 (solute carrier family 71 member 1)
- PHF19 (PHD finger protein 19)
- MBD6 (methyl-CpG binding domain protein 6)
- BCL2L12 (BCL2 like 12)
- HOXC8 (homeobox C8)
- OSBPL3 (oxysterol binding protein like 3)
- SESN3 (sestrin 3)
- USP15 (ubiquitin specific peptidase 15)
- PIGA (phosphatidylinositol glycan anchor biosynthesis class A)
- NCKAP1 (NCK associated protein 1)
- NFATC3 (nuclear factor of activated T cells 3)
- TLR3 (toll like receptor 3)

Weak evidence from PAR-CLIP, PMID 21572407 (30):
AMOT BTN3A3 C11orf24 CSRNP3 EXOC5 FYRD1 GALNT1 GDNF LRIF1 MAFK MLEC MORF4L1 PAK2 PAPOLG PEDS1 PEDS1-UBE2V1 PGK1 POLDIP3 PRKAA1 PYURF RUNX1T1 SLBP SNAP47 TBPL1 TM7SF3
TOX4 UBE2V1 USP38 ZNF267 ZXDA

Weak evidence from PAR-CLIP, PMID 22012620 (16):
DPYSL2, GPR85, MGARP, QSER1, STK4, SLC7A11, NHLRC2, TAF1D, WASL, SNRPD1, LRATD2, ERBB3, NPPC, HIVEP1, PNN, MAPK14

Weak evidence from PAR-CLIP, PMID 22100165 (26):
AGTPBP1, AVPR1A, CMSS1, CREBZF, DRC9, DTWD2, FRS2, IQGAP2, KATNAL1, KSR1, LOX, MYPN, PABPC4L, PACSIN1, PHIP, POFUT2, SESTD1, SLC3A1, SOX3, SRSF7, TEAD1, TMC7, TMEM154, TMEM158, TTLL7,
ZHX3

Weak evidence from PAR-CLIP, PMID 22291592 (2):
GPM6A, FKBP14

Weak evidence from PAR-CLIP, PMID 23446348 (15):
SEH1L, ZNF117, CPEB3, GPR180, FAM168A, SNX16, RC3H1, RCAN3, ARIH1, PPIL4, CRIM1, ZNF460, BNIP2, PRKAR2A, DNAJB6

Weak evidence from PAR-CLIP, PMID 23592263 (23):
ABCE1, BAZ2A, CCNA2, COASY, CSNK1A1, EIF1, EIF1AX, GABPB1, GTF2A1, LMBR1L, LMNB2, MYO1C, PHLDA2, PITHD1, POLR1F, PSAT1, RBM28, SLC6A1, SPRED1, STK38, TMPPE, TSG101, UBE2N

Weak evidence from PAR-CLIP, PMID 24398324 (11):
ABL2, BTG2, E2F7, ESR1, HNRNPC, PABIR2, PPTC7, SQSTM1, SYPL1, TNRC6A, ZCCHC3

Weak evidence from PAR-CLIP, PMID 26701625 (4):
CGN, P4HB, SESN1, ZNF669

Weak evidence from PAR-CLIP, PMID 27292025 (5):
- FOXA1 (forkhead box A1)
- METAP1 (methionyl aminopeptidase 1)
- C5orf46 (chromosome 5 open reading frame 46)
- DUSP18 (dual specificity phosphatase 18)
- GLMP (glycosylated lysosomal membrane protein)
